# CENPE
Type: protein
Organism: Homo sapiens
Identifier: Q02224
Protein name: Centromere-associated protein E

Targets:
CENPE up-regulates the activity of MAD1L1 (indirect). PMID 12925705
CENPE up-regulates the activity of MAD2L1 (indirect). PMID 12925705
CENPE up-regulates Spindle_assembly (phenotype) (indirect). PMID 20383333
CENPE up-regulates the activity of BUB1B by binding. PMID 12925705